SAMD4A (Homo sapiens): relations recorded in Comparative Toxicogenomics Database
Pathway Commons computed the links between genes from records about chemicals. Many just mean that two genes share a chemical or a treatment in the cited papers.

SAMD4A has its expression controlled by NOG [PMID 27188386]; TGFB1 [PMID 30165855].
SAMD4A has its state changed by CXCL8 [PMID 25435355, 28238931]; HSPA1A [PMID 25435355, 31730894].
SAMD4A is affected by 17beta-estradiol [PMID 30165855]; 2,3,7,8-tetrachlorodibenzodioxine [PMID 20106945, 21632981, 26238291, 33387578]; Aflatoxin B2 alpha [PMID 30157460]; Arsenic [PMID 32525701, 36861143]; FR900359 [PMID 37730182]; N(alpha)-methyl-L-tryptophan [PMID 31054353]; Resveratrol [PMID 19167446]; Silver [PMID 26014281]; Zinc deficiency [PMID 18593933]; aflatoxin B1 [PMID 21641981, 23630614, 25378103]; all-trans-retinoic acid [PMID 23724009]; aristolochic acid A [PMID 33212167]; arsenite(3-) [PMID 23974009]; avobenzone [PMID 31016361]; benzo[a]pyrene [PMID 20064835, 21632981, 21871943, 25435355, 26238291, 27901495]; benzo[a]pyrene diol epoxide I [PMID 19150397, 26238291]; bis(2-ethylhexyl) phthalate [PMID 31163220]; bisphenol A [PMID 28505145, 31601247]; butanal [PMID 26079696]; caffeine [PMID 35688186]; carbamazepine [PMID 25979313]; cisplatin [PMID 27392435]; cobalt dichloride [PMID 19320972]; copper(II) sulfate [PMID 19549813]; coumarin [PMID 35688186].
SAMD4A is affected by coumestrol [PMID 19167446]; crocidolite asbestos [PMID 18687144]; cyclosporin A [PMID 20106945, 25562108, 27989131]; cylindrospermopsin [PMID 24921660]; diazinon [PMID 22964155]; dicrotophos [PMID 28302478]; dorsomorphin [PMID 27188386]; doxorubicin [PMID 29803840]; gold molecular entity [PMID 34973136]; hydralazine [PMID 17183730]; leflunomide [PMID 28988120]; mercury dibromide [PMID 26272509, 27188386]; methotrexate [PMID 24449571]; methylmercury chloride [PMID 23179753, 26272509, 27188386, 28001369]; naphthoquinone [PMID 23811387]; nickel dichloride [PMID 17312168]; p-chloromercuribenzoic acid [PMID 26272509, 27188386]; paracetamol [PMID 22230336, 29067470, 32479839, 33387578]; phenylmercury acetate [PMID 26272509, 27188386]; propanal [PMID 26079696]; quercetin [PMID 21632981]; resorcinol [PMID 22623647]; silicon dioxide [PMID 25351596, 25895662]; sodium arsenite [PMID 34032870]; sodium dodecyl sulfate [PMID 31734321].
SAMD4A is affected by sulforaphane [PMID 31838189]; sunitinib [PMID 31533062]; tert-butyl hydroperoxide [PMID 15336504]; trichostatin A [PMID 24935251, 26272509, 27188386]; valproic acid [PMID 17183730, 23179753, 24383497, 25979313, 26272509, 27188386 and 1 more].